Organism: Homo sapiens
Assembly: Heterotetramer

Components:
CASP9 (Caspase-9, UniProt P55211), 2 copies
CASP9 processed chain (Caspase-9, UniProt P55211-PRO_0000004643), 2 copies

EC: 3.4.22.62
Reactome: R-HSA-141640
PDB structures: 1jxq, 2ar9
Evidence: biological system reconstruction evidence based on inference from background scientific knowledge used in manual assertion (ECO:0005547)
References: PMID 29500231

Complex: Caspase-9 complex
Complex Portal accession: CPX-991
Also called: Active Caspase 9; Active Caspase-9; Initiator Caspase-9; Initiator Caspase 9

A cysteine protease complex that is an apical protease of the intrinsic apoptosis pathway. Generates the active forms of Caspase-3 (CPX-970) and Caspase-7 (CPX-2862) by limited proteolysis, and thereby transmit the apoptotic signal to the execution phase. Caspase-9 is mostly active as part of a multicomponent complex known as the apoptosome (CPX-3762), however it has residual catalytic activity on its own.

Properties: Heterotetramer that consists of two anti-parallel arranged heterodimers, each one formed by a 35 kDa (p35) and a 10 kDa (p10) subunit. Activation is achieved by dimerisation of each of the proteolytically cleaved protomers.

Gene Ontology: cysteine-type endopeptidase activity (GO:0004197); caspase complex (GO:0008303); positive regulation of apoptotic process (GO:0043065)